MetaCyc pathway: glyceollin biosynthesis

8 reactions in ModelSEED biochemistry, ordered through shared intermediates.

1. rxn05032 | dimethylallyl-diphosphate:(6aS,11aS)-3,6a,9-trihydroxypterocarpan dimethylallyltransferase | DMAPP + (-)-Glycinol => PPi + Glyceocarpin | EC 2.5.1.36
2. rxn04974 | 2-dimethylallyl-(6aS,11aS)-3,6a,9-trihydroxypterocarpan,NADPH:oxygen oxidoreductase (cyclizing) | NADPH + O2 + H+ + Glyceocarpin => 2 H2O + NADP + (-)-Glyceollin II | EC 1.14.13.85
3. rxn05033 | dimethylallyl-diphosphate:(6aS,11aS)-3,6a,9-trihydroxypterocarpan dimethylallyltransferase | DMAPP + (-)-Glycinol => PPi + 4-Dimethylallylglycinol | EC 2.5.1.36
4. rxn04976 | 4-dimethylallyl-(6aS,11aS)-3,6a,9-trihydroxypterocarpan,NADPH:oxygen oxidoreductase (cyclizing) | NADPH + O2 + H+ + 4-Dimethylallylglycinol => 2 H2O + NADP + Glyceollin | EC 1.14.13.85
5. rxn04975 | 2-dimethylallyl-(6aS,11aS)-3,6a,9-trihydroxypterocarpan,NADPH:oxygen oxidoreductase (cyclizing) | NADPH + O2 + H+ + Glyceocarpin => 2 H2O + NADP + Glyceollin III | EC 1.14.13.85
6. rxn44520 | unnamed reaction | O2 + 4-Dimethylallylglycinol + Reduced flavin <=> 2 H2O + H+ + Glyceollin + Flavin | EC 1.14.14.135
7. rxn45835 | unnamed reaction | O2 + Glyceocarpin + Reduced flavin <=> 2 H2O + H+ + (-)-Glyceollin II + Flavin
8. rxn48040 | unnamed reaction | O2 + Glyceocarpin + Reduced flavin <=> 2 H2O + H+ + Glyceollin III + Flavin

Classes: Isoflavonoid Phytoalexin Biosynthesis; Isoflavonoid Biosynthesis; Phytoalexin Biosynthesis; Flavonoid Biosynthesis; Phenylpropanoid Derivative Biosynthesis; Secondary Metabolite Biosynthesis

Contained in: superpathway of pterocarpan biosynthesis (via daidzein)